# Apoptosome

Organism: Homo sapiens
Source: CORUM
Purification: x-ray crystallography
Reference: PMID 16271896

The apoptosome is a multiprotein complex mediating the mitochondrial pathway of cell death. Oligomeric Apaf-1 mediates the cytochrome c-dependent autocatalytic activation of pro-caspase-9 (Apaf-3), leading to the activation of caspase-3 and apoptosis. In the absence of an apoptotic signal, Apaf-1 exists in a monomeric form.

Subunits (2):
- APAF1 (apoptotic peptidase activating factor 1): Apoptotic protease-activating factor 1; 7 copies
- CYCS (cytochrome c, somatic): Cytochrome c; 7 copies

Functions: cytoplasm; apoptotic process
